RNA Cap Analogs
Mus musculus, Comparative Toxicogenomics Database, MeSH D012314

RNA Cap Analogs binds to protein:
- Eif4e (PMID 16248001)
